Bone Morphogenetic Proteins Shape Treg Cells
Bone Morphogenetic Proteins Shape Treg Cells. Piotr Kraj. Front Immunol. 2022;13:865546. PMC8995768, F1

Schematic overview of the canonical, SMAD-dependent BMP and TGF-β signaling pathway. Signaling is initiated by binding to a heteromeric complex of type I receptors, e.g. BMPR1α, TGF-βR1, ACVRL1 or ACVR1, associated with type II receptors, e.g. BMPR2, TGF-βR2, ACVR2A/2B. Intracellular, BMP or TGF-β responsive transcription factors, Smads become phosphorylated and associate with co-Smad4 and translocate into nucleus. This signaling pathway is controlled by inhibitory Smad6. Once in the nucleus Smad complexes associate with transcription factors e.g. Runx2, Id1/2 or NFAT, bind regulatory regions of Smad dependent genes and regulate transcription. The figure shows interdependence of BMP and TGF-β signaling at the level of receptor binding and Smad phosphorylation.

Automatic matches of the figure's words to Homo sapiens gene names (unchecked): BMPR1A, BMPR2, SMAD6, ACVRL1, TGFBR2, TGFBR1, ACVR2B, ACVR2A, ACVR1B, ID1, RUNX2
Automatic matches of the figure's words to Mus musculus gene names (unchecked): Bmpr1a, Bmpr2, Smad6, Acvrl1, Tgfbr2, Smad5, Smad1, Tgfbr1, Smad4, Acvr2b, Acvr2a, Smad2, Smad3, Acvr1b, Id1, Runx2
